EC 3.2.1.165: exo-1,4-beta-D-glucosaminidase

Reaction catalysed:
- Hydrolysis of chitosan or chitosan oligosaccharides to remove successive D-glucosamine residues from the non-reducing termini
Other names: exo-beta-D-glucosaminidase; exochitosanase; GlcNase
Comments:
- Chitosan is a partially or totally N-deacetylated chitin derivative that is found in the cell walls of some phytopathogenic fungi and comprises D-glucosamine residues with a variable content of GlcNAc residues.
- Acts specifically on chitooligosaccharides and chitosan, having maximal activity on chitotetraose, chitopentaose and their corresponding alcohols.
- Can degrade GlcN-GlcNAc but not GlcNAc-GlcNAc.
Class: Hydrolases (EC 3.-.-.-) > Glycosylases (EC 3.2.-.-) > Glycosidases, i.e. enzymes hydrolyzing O- and S-glycosyl compounds (EC 3.2.1.-)

Swiss-Prot proteins (5 in 5 organisms):
- Amycolatopsis orientalis (Nocardia orientalis): csxA (Q56F26)
- Streptomyces avermitilis (strain ATCC 31267 / DSM 46492 / JCM 5070 / NBRC 14893 / NCIMB 12804 / NRRL 8165 / MA-4680): csxA (Q82NR8)
- Trichoderma reesei (Filamentous fungus) (Hypocrea jecorina): gls93 (Q4R1C4)
- Trichoderma virens (Gliocladium virens) (Hypocrea virens): gls1 (C0LRA7)
- Trichophyton mentagrophytes (strain ATCC MYA-4681 / CBS 112371) (Arthroderma benhamiae): ARB_07888 (D4AUH1)
